MNXR105622: Y+LAT2 Utilized transport

Reaction: L-leucine [side 1] + Na(+) [side 2] + glycine [side 2] = L-leucine [side 2] + Na(+) [side 1] + glycine [side 1]
Mass and charge balanced. Transport between compartments.
Compounds:
- L-leucine (MNXM1106761; chebi:57427), C6H13NO2, charge 0, SMILES CC(C)C[C@H]([NH3+])C(=O)[O-]
- Na(+) (MNXM27; chebi:29101), Na, charge 1, SMILES [Na+]
- glycine (MNXM29; chebi:57305), C2H5NO2, charge 0, SMILES [NH3+]CC(=O)[O-]

The same reaction in each source database:
- BiGG r1680 (Y+LAT2 Utilized transport): Glycine [cytosol] + Sodium [cytosol] + L-Leucine [extracellular] = L-Leucine [cytosol] + Glycine [extracellular] + Sodium [extracellular]
- VMH r1680: Sodium [extracellular] + Glycine [extracellular] + L-leucine [cytosol] => Sodium [cytosol] + Glycine [cytosol] + L-leucine [extracellular]
